DCAF12L1 (DDB1 and CUL4 associated factor 12 like 1)
Homo sapiens, UbiBrowser, known E3 ligase substrates

E3 family: Other

Substrates (1):
- PB2: PMID 32265326
